An enzyme

## Reaction
  meso-2,6-diaminoheptanedioate = L-lysine + CO2

## Reactions in KEGG
  meso-2,6-Diaminoheptanedioate <=> L-Lysine + CO2 (R00451)

## Substrates
  meso-2,6-diaminoheptanedioate

## Products
  L-lysine; CO2

## Pathways
  Lysine biosynthesis (map00300)
  D-Amino acid metabolism (map00470)
  Metabolic pathways (map01100)
  Biosynthesis of secondary metabolites (map01110)
  Microbial metabolism in diverse environments (map01120)

This enzyme is diaminopimelate decarboxylase.
EC 4.1.1.20
Class: Lyases > Carbon-carbon lyases > Carboxy-lyases
Systematic name: meso-2,6-diaminoheptanedioate carboxy-lyase (L-lysine-forming)
Also called: diaminopimelic acid decarboxylase; meso-diaminopimelate decarboxylase; DAP-decarboxylase; meso-2,6-diaminoheptanedioate carboxy-lyase

## Comment
  A pyridoxal-phosphate protein.

## Orthologs
  bifunctional diaminopimelate decarboxylase / aspartate kinase (lysAC, K12526)
  diaminopimelate decarboxylase (lysA, K01586): Arabidopsis AT3G14390, AT5G11880; E. coli lysA

## History
  EC 4.1.1.20 created 1961

## References
  DENMAN RF et al. Diaminopimelic acid decarboxylase in pyridoxin-deficient Escherichia coli. Biochim Biophys Acta 16:442-3 (1955) PMID:14378182
